1,2-Dihydroxybenzene-3,5-Disulfonic Acid Disodium Salt
Sus scrofa, Comparative Toxicogenomics Database, MeSH D014013

Effects on cell and tissue processes:
- 1,2-Dihydroxybenzene-3,5-Disulfonic Acid Disodium Salt inhibits the reaction [Bradykinin results in increased guanylate cyclase activity], in Kidney Tubules, Proximal, Cell Line (PMID 12695417)
- 1,2-Dihydroxybenzene-3,5-Disulfonic Acid Disodium Salt inhibits the reaction [Cyclosporine results in increased protein modification process], in Kidney Tubules, Proximal, Cell Line (PMID 12695417)
- 1,2-Dihydroxybenzene-3,5-Disulfonic Acid Disodium Salt inhibits the reaction [Cyclosporine results in increased superoxide anion generation], in Kidney Tubules, Proximal, Cell Line (PMID 12695417)
